Kinetic measurements of one enzymatic reaction
Comamonas testosteroni: 3alpha-hydroxysteroid dehydrogenase (B-specific) (EC 1.1.1.50).
  - reverse direction; pH 7; concentration(NADH) 0.0002 M, Km(5alpha-Androstane-3,17-dione) 3.57e-05 M, Vmax 0.0008717 mol s^-1 g^-1
Homo sapiens: With NAD(+) or NADP(+) as acceptor (EC 1.1.1), HSD17B6 (O14756). Source: Molecular characterization of a first human 3(alpha-->beta)-hydroxysteroid epimerase (PMID 10896656).
  - forward direction; tissue liver; recombinant; pH 7.4, 37 °C; concentration(NAD+) 0.001 M, Km(5alpha-Androstane-3beta-ol-17-one) 1.7e-06 M
  - reverse direction; tissue liver; recombinant; pH 7.4, 37 °C; Vmax 2.5, Km(5alpha-Androstane-3,17-dione) 2e-07 M, concentration(NADH) 0.001 M

Reaction: NAD+ + 5alpha-Androstane-3beta-ol-17-one <-> NADH + H+ + 5alpha-Androstane-3,17-dione (SABIO-RK)